A compound

[Properties]
* Formula: C16H12O5
* Exact mass: 284.0685
* Mol weight: 284.26

[Reactions]
* S-Adenosyl-L-methionine + Genistein <=> S-Adenosyl-L-homocysteine + this compound (R02931, EC 2.1.1.46, 2.1.1.212)
* Dihydrobiochanin A + NADP+ <=> this compound + NADPH + H+ (R02954, EC 1.3.1.46)
* this compound + [Reduced NADPH---hemoprotein reductase] + Oxygen <=> 2'-Hydroxybiochanin A + [Oxidized NADPH---hemoprotein reductase] + H2O (R06561, EC 1.14.14.90)
* this compound + UDP-glucose <=> Biochanin A-beta-D-glucoside + UDP (R06795, EC 2.4.1.170)
* this compound + [Reduced NADPH---hemoprotein reductase] + Oxygen <=> Pratensein + [Oxidized NADPH---hemoprotein reductase] + H2O (R07776, EC 1.14.14.88)

[Pathways]
* Isoflavonoid biosynthesis (map00943)
* Biosynthesis of phenylpropanoids (map01061)
* Metabolic pathways (map01100)
* Biosynthesis of secondary metabolites (map01110)

[Classification]
* Lipids > PK  Polyketides > PK12 Flavonoids > PK1205 Isoflavonoids
* Phytochemical compounds > Flavonoids > Isoflavonoids > Isoflavones
* Dietary phytochemicals [br08012.html] > Flavonoids

The compound described above: Biochanin A
KEGG compound C00814

[Cross-references]
* CAS: 491-80-5
* PubChem: 4072
* ChEBI: 17574
* LIPIDMAPS: LMPK12050229
* KNApSAcK: C00002510
* PDB-CCD: QSO[PDBj]
* J-GLOBAL: J11.761G
